malate dehydrogenase (oxaloacetate-decarboxylating) (NADP+)
EC 1.1.1.40
Class: Oxidoreductases > Acting on the CH-OH group of donors > With NAD+ or NADP+ as acceptor
Systematic name: (S)-malate:NADP+ oxidoreductase (oxaloacetate-decarboxylating)
Also called: 'malic' enzyme (ambiguous); pyruvic-malic carboxylase (ambiguous); malate dehydrogenase (decarboxylating, NADP+); NADP+-linked decarboxylating malic enzyme; NADP+-malic enzyme; NADP+-specific malic enzyme; NADP+-specific malate dehydrogenase; malate dehydrogenase (NADP+, decarboxylating); L-malate:NADP+ oxidoreductase

Reaction
  (1) (S)-malate + NADP+ = pyruvate + CO2 + NADPH
  (2) oxaloacetate = pyruvate + CO2

Reactions in KEGG
  Oxaloacetate <=> Pyruvate + CO2 (R00217)
  (S)-Malate + NADP+ <=> Pyruvate + CO2 + NADPH + H+ (R00216)

Substrates
  (S)-malate; NADP+; oxaloacetate

Products
  pyruvate; CO2; NADPH

Pathways
  Pyruvate metabolism (map00620)
  Carbon fixation in photosynthetic organisms (map00710)
  Metabolic pathways (map01100)
  Microbial metabolism in diverse environments (map01120)

Comment
  The enzyme catalyses the oxidative decarboxylation of (S)-malate in the presence of NADP+ and divalent metal ions, and the decarboxylation of oxaloacetate. cf. EC 1.1.1.38, malate dehydrogenase (oxaloacetate-decarboxylating), and EC 1.1.1.39, malate dehydrogenase (decarboxylating).

Orthologs
  malate dehydrogenase (oxaloacetate-decarboxylating)(NADP+) (maeB, K00029): human ME3, ME1; Arabidopsis NADP-ME4, NADP-ME1, NADP-ME2, NADP-ME3; E. coli maeB

History
  EC 1.1.1.40 created 1961, modified 1976

References
  HARARY I et al. Biosynthesis of dicarboxylic acids by carbon dioxide fixation. VII. Equilibrium of malic enzyme reaction. J Biol Chem 203:595-604 (1953) PMID:13084629
  OCHOA S et al. Biosynthesis of dicarboxylic acids by carbon dioxide fixation; isolation and properties of an enzyme from pigeon liver catalyzing the reversible oxidative decarboxylation of 1-malic acid. J Biol Chem 174:979-1000 (1948) PMID:18871257
  RUTTER WJ and LARDY HA. Purification and properties of pigeon liver malic enzyme. J Biol Chem 233:374-82 (1958) PMID:13563505
  STICKLAND RG. Some properties of the malic enzyme of pigeon liver. 1. Conversion of malate into pyruvate. Biochem J 73:646-54 (1959) PMID:13834656
  STICKLAND RG. Some properties of the malic enzyme of pigeon liver. 2. Synthesis of malate from pyruvate. Biochem J 73:654-9 (1959) PMID:13834657
  WALKER DA. Physiological studies on acid metabolism. 7. Malic enzyme from Kalanchoe crenata: effects of carbon dioxide concentration. Biochem J 74:216-23 (1960) PMID:13842495
